Synephrine
Papilio xuthus, Comparative Toxicogenomics Database, MeSH D013578

Effects on cell and tissue processes:
- [Synephrine results in increased positive regulation of neuronal signal transduction] which results in increased chemosensory behavior, in Chemoreceptor Cells (PMID 23325231)
- Synephrine results in increased positive regulation of calcium-mediated signaling, in Sf9 Cells (PMID 22086342)
- Synephrine results in increased positive regulation of neuronal signal transduction, in Chemoreceptor Cells (PMID 23325231)
- Synephrine results in increased positive regulation of neuronal signal transduction, in Tarsus, Animal, Sensilla (PMID 22086342)
- [Synephrine results in increased positive regulation of neuronal signal transduction] which results in increased positive regulation of oviposition, in Chemoreceptor Cells (PMID 23325231)
- Synephrine results in increased positive regulation of oviposition, in Tarsus, Animal, Sensilla (PMID 22086342)
